ZNF491 (Homo sapiens): relations recorded in Comparative Toxicogenomics Database

ZNF491 is affected by BKM120 [PMID 36139627]; S-(1,2-dichlorovinyl)-L-cysteine [PMID 35811015]; acrylamide [PMID 32763439]; benzo[a]pyrene [PMID 27901495]; bisphenol A [PMID 31715268]; fonofos [PMID 22847954]; lipopolysaccharide [PMID 35811015]; parathion [PMID 22847954]; sotorasib [PMID 36139627]; sunitinib [PMID 31533062]; terbufos [PMID 22847954]; trametinib [PMID 36139627]; triclosan [PMID 30510588].